Pathway figure: Interactions between the SA and the JA/ET pathways
Paper: Different Pathogen Defense Strategies in Arabidopsis: More than Pathogen Recognition. Wei Zhang, et al. Cells. 2018 Dec;7(12):252. PMC6315839, Figure 3
Possible Homo sapiens genes, matched automatically to the figure's text: NPR1, TMEM37, ETF1

Caption: Interactions between the SA and the JA/ET pathways. ET can synergistically induce PR1 via an unknown mechanism. SA and JA/ET are mostly antagonistic to each other. On the left-hand (SA) side, the cytosolic localization of NPR1 is sufficient for the suppression of the JA/ET response. Some components that are regulated by NPR1, such as WRKY62, TGAs, and glutaredoxin 480 (GRX480), can confer the suppression on the JA response. Some WRKYs such as WRKY50, WRKY51, and WRKY70, can suppress the JA response independent from NPR1. The suppression of the JA pathway by the SA pathway is downstream of JA synthesis, having no influence on JAZs accumulation; however, it results in the degradation of ORA59. On the right-hand (JA) side, JA can suppress the SA response by inducing ANACs, which are regulated by MYC2. ANACs can inhibit isochorismate synthase 1 (ICS1); however, they can enhance the basal transcript level of the SA methyl transferase 1 (BSMT1) and UDP-glucosyltransferase 74F2 (UGT74F2) to elevate SA accumulation. Furthermore, EIN3 and EIL1 can suppress ICS1 activity by directly binding to the promoter of ICS1. Activation (closed arrowhead), suppression (⊥), and important genes are indicated.
